Asparatate Semialdehyde (cpd29973) in ModelSEED biochemistry

Formed in:
- NADPH + Aspartyl-4-phosphate <=> NADP + Phosphate + Asparatate Semialdehyde (rxn33956, EC 1.2.1.11)
Consumed in:
- NADPH + H+ + Asparatate Semialdehyde <=> NADP + L-Homoserine (rxn33957, EC 1.1.1.3)
- Pyruvate + Asparatate Semialdehyde <=> 2 H2O + Dihydrodipicolinate (rxn33984, EC 4.2.1.52)